D-tagatose 3-epimerase
EC 5.1.3.31
Class: Isomerases > Racemases and epimerases > Acting on carbohydrates and derivatives
Systematic name: D-tagatose 3-epimerase
Also called: L-ribulose 3-epimerase; ketose 3-epimerase

[Reaction]
* (1) D-tagatose = D-sorbose
* (2) D-psicose = D-fructose

[Reactions in KEGG]
* D-Psicose <=> D-Fructose (R10817)
* D-Tagatose <=> D-Sorbose (R10818)

[Substrates]
* D-tagatose; D-psicose

[Products]
* D-sorbose; D-fructose

[Comment]
* The enzymes isolated from the bacteria Pseudomonas cichorii [2], Pseudomonas sp. ST-24 [1], Rhodobacter sphaeroides [3] and Mesorhizobium loti [4] catalyse the epimerization of various ketoses at the C-3 position, interconverting D-fructose and D-psicose, D-tagatose and D-sorbose, D-ribulose and D-xylulose, and L-ribulose and L-xylulose. The specificity depends on the species. The enzymes from Pseudomonas cichorii and Rhodobacter sphaeroides require Mn2+ [2,3].

[Orthologs]
* D-psicose/D-tagatose/L-ribulose 3-epimerase (dpe, lre, K18910)

[History]
* EC 5.1.3.31 created 2014

[References]
* Itoh H et al. Purification and characterization of D-tagatose 3-epimerase from Pseudomonas sp. ST-24. Biosci Biotechnol Biochem 58:2168-2171 (1994)
* Yoshida H et al. Crystal structures of D-tagatose 3-epimerase from Pseudomonas cichorii and its complexes with D-tagatose and D-fructose. J Mol Biol 374:443-53 (2007) PMID:17936787
* Zhang L et al. Characterization of D-tagatose-3-epimerase from Rhodobacter sphaeroides that converts D-fructose into D-psicose. Biotechnol Lett 31:857-62 (2009) PMID:19205890
* Uechi K et al. Gene cloning and characterization of L-ribulose 3-epimerase from Mesorhizobium loti and its application to rare sugar production. Biosci Biotechnol Biochem 77:511-5 (2013) PMID:23470755
